Protein complexes predicted from mass spectrometry experiments, hu.MAP 3.0, confidence level 3 of 6 (1 is the highest)
Organism: Homo sapiens
Each line gives the genes, then the name.

NDUFS6, MT-ND3 -> Complex 07920.1
USP46, WDR48 -> Complex 07921.1
EWSR1, CAPN13, ZC3H4 -> Complex 07922.1
ACTG1, MYO18A -> Complex 07923.1
MLYCD, CCL15, DACT2 -> Complex 07924.1
ZNF18, ZNF446 -> Complex 07925.1
PVRIG, LCLAT1, PRRT2 -> Complex 07926.1
EFCAB14, LGALS1, ACE, CR2, CD68, CD276, MEGF9, NAGPA -> Complex 07927.1
TMOD1, NEXN, PPP1R9B, LIMCH1 -> Complex 07928.1
SCN9A, TLCD1, CRELD1, MGST2 -> Complex 07929.1
EPHB2, LRIG3, PARG, SPSB4, SPSB1, TTC1, SIK2, PCDH18, SH2B1, SACS, CDC14A -> Complex 07930.1
CNP, NMI, TIGAR -> Complex 07931.1
ALPG, POGLUT3, NUDT9 -> Complex 07932.1
LDB3, LATS1, PYGM, MYH7, NEB, TNNT3, MYOM1, MYOM2, MYBPC1, TLE3, TSPAN33, TTN, MYL11, RSPH6A, MYOZ1, LATS2, MYH13 -> Complex 07933.1
SNX17, PSD4 -> Complex 07934.1
RET, ITGB4, FKBP8 -> Complex 07935.1
MAPK11, MAPK14, MAPKAPK3, RHBDF1, MKNK1, DUSP16, MKNK2 -> Complex 07936.1
CST5, RAB3GAP1, SIRT2, GPAM -> Complex 07937.1
KLHL33, TXNDC9, PDCD5, TCP1, CCT6A, CCT5, CCT3, CCT8, CCT4, TUBA1B, IGBP1, CCT2, CSTF1, DCAF12, KLHDC8A, FBXW8, CCT6B, DCAF5, DNAAF10, CCT7, DCAF13, DTL, TUBD1 -> Complex 07938.1
MRPL45, RBM47, PTCD1, MRPL33, TRUB2, MRPL3, MRPL19, MRPL12, MRPL28, MRPL49, MRPL58, RBMS2, MRPL23, MRPL51, MRPL2, RPUSD3, MRPL54, MRPL14, RBMS3, MRPL21, MRPL55, MRPL10, MRPL52, RBM45, APOBEC3F, MCAT, MRPL41, MRPL50, MRPL43, GADD45GIP1, PUM2, MRPL30, MRPL24, RPUSD4, MSI2, MTERF3, MALSU1, MRPL53, RCC1L, MRPL34, MRPL57, MRPL32, MRPL20, MRPL13, MRPL9, MRPL4, MRPL1, MRPL37, MRPL18, MRPL44, MRPL47, MRPS30, NGRN, MRPL40, MRPL17, DDX28, MRPS18A, MRPL22, MRPL16, MRPL39, FASTKD2, MRPL35, MRPL15, MRPL27, SLC25A10, YARS2, MRPL11, MRPL42 -> Complex 07939.1
SPTBN2, TOM1, BASP1, SPTBN1, SPTAN1 -> Complex 07940.1
FADS2, NR2F2, HSD17B2, ERGIC3, NSG2 -> Complex 07941.1
RTL6, NPM2, GOPC -> Complex 07942.1
FAM9C, FAM9B, TRIM5 -> Complex 07943.1
NFATC1, PPP3CB, PPP3CC, GSK3A, RCAN1, PPP3R1, PPP3CA, RCAN2, NFATC4, TNS4, RCAN3, SIK3 -> Complex 07944.1
ABCA7, ALKBH4 -> Complex 07945.1
RTP2, NIT1 -> Complex 07946.1
NAGA, LAMB3, PPT2 -> Complex 07947.1
SUPT5H, MYZAP, GTF2F2, GTF2F1, POLR2G, ELOA, CDC73, CTR9, IWS1 -> Complex 07948.1
CA11, PDGFRA, IDUA, BCAM, ST8SIA6, SEMA3F, PACS1, CHST3, NDNF, ADAMTS15, ADAMTS19, SEMA4D -> Complex 07949.1
CRH, CST5, C9orf85 -> Complex 07950.1
UMAD1, PDCD6IP, MVB12A, TSG101, MVB12B, VPS37B, UBAP1, VPS28 -> Complex 07951.1
ADGRE5, RAB35, DRAM2, TMPPE, ADGRE2, ALG6 -> Complex 07952.1
ENTREP3, ENTREP1, BTN2A2, RHBDD3 -> Complex 07953.1
SCGN, NRIP1, SNAP25, CTF1, CROCC, TRIM46, ZC3H12C, MALT1 -> Complex 07954.1
GAP43, TMEM185A, AIDA, TMEM185B -> Complex 07955.1
BBOX1, ITPR2, ITPR3, ITPR1, BOK, IRAG1 -> Complex 07956.1
NPEPPS, TMEM164, LRRC8B, LRRC8D, ADCK2, LRRC8C -> Complex 07957.1
SUMO2, SAE1, UBA2 -> Complex 07958.1
ZC3H15, DRG1 -> Complex 07959.1
